Tbx4 (MGI:MGI:102556)
Organism: Mus musculus
Type: Gene Ontology causal activity model

Annotated activities:
- Tbx4 acts causally upstream of or within lung development [mutant phenotype: PMID 12508227]
- Tbx4 acts causally upstream of or within morphogenesis of an epithelium [mutant phenotype: PMID 12508227]
- Tbx4 acts causally upstream of or within embryonic limb morphogenesis [mutant phenotype: PMID 12736212]
- Tbx4 acts causally upstream of or within limb morphogenesis [direct assay: PMID 15621531]
- Tbx4 acts causally upstream of or within angiogenesis [mutant phenotype: PMID 12736212]
- Tbx4 has protein binding; input Sall4 [physical interaction: PMID 16380715]